BioModels MODEL2210170001: Amstein2022 - TNFR1 Signal Transduction, Petri Net

Organism: Homo sapiens
Publication: PMID 35994517

Publication: Mathematical modeling of the molecular switch of TNFR1-mediated signaling pathways applying Petri net formalism and in silico knockout analysis. | Amstein LK, Ackermann J, Hannig J, Đikić I, Fulda S, Koch I | PLoS computational biology , 8/ 2022 , Volume 18 , Issue 8 , pages: e1010383 , PubMed ID: 35994517 | Goethe University Frankfurt, Institute of Computer Science, Department of Molecular Bioinformatics, Frankfurt am Main, Germany. Cognitive Information Systems, Kompetenzzentrum für Informationstechnologie, Technische Hochschule Mittelhessen, Friedberg, Germany. Goethe University Frankfurt, Institute of Biochemistry II, Medical Faculty, Frankfurt am Main, Germany. | The paper describes a mathematical model of the molecular switches of cell survival, apoptosis, and necroptosis in cellular signaling pathways initiated by tumor necrosis factor 1. Based on experimental findings in the literature, we constructed a Petri net model based on detailed molecular reactions of the molecular players, protein complexes, post-translational modifications, and cross talk. The model comprises 118 biochemical entities, 130 reactions, and 299 edges. We verified the model by evaluating invariant properties of the system at steady state and by in silico knockout analysis. Applying Petri net analysis techniques, we found 279 pathways, which describe signal flows from receptor activation to cellular response, representing the combinatorial diversity of functional pathways.120 pathways steered the cell to survival, whereas 58 and 35 pathways led to apoptosis and necroptosis, respectively. For 65 pathways, the triggered response was not deterministic and led to multiple possible outcomes. We investigated the in silico knockout behavior and identified important checkpoints of the TNFR1 signaling pathway in terms of ubiquitination within complex I and the gene expression dependent on NF-κB, which controls the caspase activity in complex II and apoptosis induction. Despite not knowing enough kinetic data of sufficient quality, we estimated system's dynamics using a discrete, semi-quantitative Petri net model.


Species
- TNFR1: symbol P0; initial 0; UniProt P19438 TNFRSF1A
- NF-kB_n: symbol P1; initial 0; UniProt P19838 NFKB1; UniProt Q00653 NFKB2; UniProt Q04206 RELA; UniProt Q01201 RELB; UniProt Q04864 REL
- TNF: symbol P2; initial 0; UniProt P01375 TNF
- TRADD: symbol P3; initial 0; UniProt Q15628 TRADD
- RIP1: symbol P4; initial 0; UniProt Q13546 RIPK1
- TRAF2: symbol P5; initial 0; UniProt Q12933 TRAF2
- clap: symbol P6; initial 0; UniProt Q13490 BIRC2; UniProt Q13489 BIRC3
- TAB: symbol P7; initial 0; UniProt Q9NYJ8 TAB2; UniProt Q8N5C8 TAB3
- TAK1: symbol P8; initial 0; UniProt O43318 MAP3K7
- Nemo: symbol P9; initial 0; UniProt Q9Y6K9 IKBKG
- IKK: symbol P10; initial 0; UniProt O15111 CHUK; UniProt O14920 IKBKB
- LUBAC: symbol P11; initial 0; UniProt Q96EP0 RNF31; UniProt Q9BYM8 RBCK1; UniProt Q9H0F6 SHARPIN
- CYLD: symbol P12; initial 0; UniProt Q9NQC7 CYLD
- NF-kB: symbol P13; initial 0; UniProt P19838 NFKB1; UniProt Q00653 NFKB2; UniProt Q04206 RELA; UniProt Q01201 RELB; UniProt Q04864 REL
- Procasp9: symbol P14; initial 0; UniProt P55211 CASP9
- Procasp8: symbol P15; initial 0; UniProt Q14790 CASP8
- SCF: symbol P16; initial 0; UniProt P21583 KITLG
- cFLIPs: symbol P17; initial 0; UniProt O15519 CFLAR
- Procasp3: symbol P18; initial 0
- Bid: symbol P19; initial 0; UniProt P55957 BID
- BAX: symbol P20; initial 0; UniProt Q07812 BAX
- SMAC_mito: symbol P21; initial 0; UniProt Q9NR28 DIABLO
- Cyt_c_mito: symbol P22; initial 0; UniProt P99999 CYCS
- Apaf1: symbol P23; initial 0; UniProt O14727 APAF1
- TNFR1:TNF: symbol P24; initial 0; UniProt P01375 TNF; UniProt P19438 TNFRSF1A
- T:T:TRADD: symbol P25; initial 0; UniProt Q15628 TRADD; UniProt P19438 TNFRSF1A
- T:T:T:RIP: symbol P26; initial 0; UniProt Q13546 RIPK1; UniProt Q15628 TRADD
- T:T:T:R:TRAF2: symbol P27; initial 0; UniProt Q12933 TRAF2
- T:T:T:R:T:cIAP: symbol P28; initial 0; UniProt Q13490 BIRC2; UniProt Q13489 BIRC3; UniProt Q12933 TRAF2
- T:T:T:R:T:c_K63ub: symbol P29; initial 0
- TRADD_c: symbol P30; initial 0
- T:T_diss: symbol P31; initial 0; UniProt P01375 TNF; UniProt P19438 TNFRSF1A
- TRADD:RIP1: symbol P32; initial 0; UniProt Q13546 RIPK1; UniProt Q15628 TRADD
- RIP_diss: symbol P33; initial 0; UniProt Q13546 RIPK1
- TRADD_diss: symbol P34; initial 0
- T:FADD: symbol P35; initial 0; UniProt Q13158 FADD; UniProt Q15628 TRADD
- RIP1_c: symbol P36; initial 0; UniProt Q13546 RIPK1
- FADD: symbol P37; initial 0; UniProt Q13158 FADD
- CIIa: symbol P38; initial 0; UniProt Q13158 FADD; UniProt Q14790 CASP8; UniProt Q13546 RIPK1; UniProt Q15628 TRADD
- cFLIPL: symbol P39; initial 0; UniProt O15519 CFLAR
- CIIa:cFLIPL: symbol P40; initial 0; UniProt O15519 CFLAR; UniProt Q13158 FADD; UniProt Q14790 CASP8; UniProt Q13546 RIPK1; UniProt Q15628 TRADD
- CIIa:Pc8_2: symbol P41; initial 0; UniProt Q14790 CASP8; UniProt Q13158 FADD; UniProt Q13546 RIPK1; UniProt Q15628 TRADD
- CIIa_diss: symbol P42; initial 0; UniProt Q13158 FADD; UniProt Q14790 CASP8; UniProt Q13546 RIPK1; UniProt Q15628 TRADD
- CASP8: symbol P43; initial 0; UniProt Q14790 CASP8
- R:FADD: symbol P44; initial 0; UniProt Q13158 FADD; UniProt Q13546 RIPK1
- CIIb: symbol P45; initial 0; UniProt Q13158 FADD; UniProt Q14790 CASP8; UniProt Q13546 RIPK1
- CIIb:cFLIPL: symbol P46; initial 0; UniProt O15519 CFLAR; UniProt Q13158 FADD; UniProt Q14790 CASP8; UniProt Q13546 RIPK1
- CIIb:Pc8_2: symbol P47; initial 0; UniProt Q14790 CASP8; UniProt Q13158 FADD; UniProt Q13546 RIPK1; UniProt Q15628 TRADD
- CIIb_diss: symbol P48; initial 0; UniProt Q13158 FADD; UniProt Q14790 CASP8; UniProt Q13546 RIPK1
- Pc8:cFLIPL: symbol P49; initial 0; UniProt Q14790 CASP8; UniProt O15519 CFLAR
- RIP1:RIP3_cl: symbol P50; initial 0; UniProt Q13546 RIPK1; UniProt Q9Y572 RIPK3
- RIP3: symbol P51; initial 0; UniProt Q9Y572 RIPK3
- RIP1:RIP3: symbol P52; initial 0; UniProt Q13546 RIPK1; UniProt Q9Y572 RIPK3
- CIIb:cFLIPs: symbol P53; initial 0
- CASP8_diss: symbol P54; initial 0; UniProt Q14790 CASP8
- CIIb:cFs:RIP3: symbol P55; initial 0; UniProt Q9Y572 RIPK3; UniProt Q13158 FADD; UniProt Q14790 CASP8; UniProt Q13546 RIPK1; UniProt O15519 CFLAR
- MLKL_PM: symbol P56; initial 0; UniProt Q8NB16 MLKL
- MLKL_p: symbol P57; initial 0; UniProt Q8NB16 MLKL
- R:R_diss: symbol P58; initial 0; UniProt Q13546 RIPK1; UniProt Q9Y572 RIPK3
- MLKL: symbol P59; initial 0; UniProt Q8NB16 MLKL
- K63ub:TAB: symbol P60; initial 0; UniProt Q9NYJ8 TAB2; UniProt Q8N5C8 TAB3
- TAB_K63ub: symbol P61; initial 0; UniProt Q9NYJ8 TAB2; UniProt Q8N5C8 TAB3
- TAB:TAK_K63ub: symbol P62; initial 0; UniProt O43318 MAP3K7
- K63ub:NEMO: symbol P63; initial 0; UniProt Q9Y6K9 IKBKG
- NEMO_K63ub: symbol P64; initial 0; UniProt Q9Y6K9 IKBKG
- NEMO:IKK_K63ub: symbol P65; initial 0; UniProt Q9Y6K9 IKBKG; UniProt O15111 CHUK; UniProt O14920 IKBKB
- K63ub:LUBAC: symbol P66; initial 0; UniProt Q96EP0 RNF31; UniProt Q9BYM8 RBCK1; UniProt Q9H0F6 SHARPIN
- NEMO:IKK_M1ub: symbol P67; initial 0; UniProt Q9Y6K9 IKBKG; UniProt O15111 CHUK; UniProt O14920 IKBKB
- NEMO_M1ub: symbol P68; initial 0; UniProt Q9Y6K9 IKBKG
- K36ub:LUBAC:M1ub:NEMO: symbol P69; initial 0; UniProt Q9Y6K9 IKBKG; UniProt Q96EP0 RNF31; UniProt Q9BYM8 RBCK1; UniProt Q9H0F6 SHARPIN
- CI: symbol P70; initial 0
- NF-kB:IkB: symbol P71; initial 0; UniProt P19838 NFKB1; UniProt Q00653 NFKB2; UniProt Q04206 RELA; UniProt Q01201 RELB; UniProt Q04864 REL; UniProt P25963 NFKBIA
- CI:N:I: symbol P72; initial 0; UniProt P19838 NFKB1; UniProt Q00653 NFKB2; UniProt Q04206 RELA; UniProt Q01201 RELB; UniProt Q04864 REL; UniProt P25963 NFKBIA
- NF-kB:IkB_n: symbol P73; initial 0; UniProt P19838 NFKB1; UniProt Q00653 NFKB2; UniProt Q04206 RELA; UniProt Q01201 RELB; UniProt Q04864 REL; UniProt P25963 NFKBIA
- IkB_n: symbol P74; initial 0; UniProt P25963 NFKBIA
- NF-kB_n2: symbol P75; initial 0; UniProt P19838 NFKB1; UniProt Q00653 NFKB2; UniProt Q04206 RELA; UniProt Q01201 RELB; UniProt Q04864 REL
- IkB: symbol P76; initial 0; UniProt P25963 NFKBIA
- IkB_g: symbol P77; initial 0; Ensembl ENSG00000100906
- NF-kB_n:IkB_g: symbol P78; initial 0; Ensembl ENSG00000100906; UniProt P19838 NFKB1; UniProt Q00653 NFKB2; UniProt Q04206 RELA; UniProt Q01201 RELB; UniProt Q04864 REL
- IkB_mRNA: symbol P79; initial 0; Ensembl ENST00000216797.10
- K63ub:L:CYLD: symbol P80; initial 0; UniProt Q9NQC7 CYLD; UniProt Q96EP0 RNF31; UniProt Q9BYM8 RBCK1; UniProt Q9H0F6 SHARPIN
- LUBAC_K63ub:CYLD: symbol P81; initial 0
- CI:CYLD: symbol P82; initial 0; UniProt Q9NQC7 CYLD
- CI_diss: symbol P83; initial 0
- CI:A20: symbol P84; initial 0; UniProt P21580 TNFAIP3
- A20: symbol P85; initial 0; UniProt P21580 TNFAIP3
- IkB_p: symbol P86; initial 0; UniProt P25963 NFKBIA
- IkB_K48ub: symbol P87; initial 0; UniProt P25963 NFKBIA
- NF-kB_n2:XIAP_g: symbol P88; initial 0; UniProt P19838 NFKB1; UniProt Q00653 NFKB2; UniProt Q04206 RELA; UniProt Q01201 RELB; UniProt Q04864 REL; Ensembl ENSG00000101966
- XIAP_g: symbol P89; initial 0; Ensembl ENSG00000101966
- A20_g: symbol P90; initial 0; Ensembl ENSG00000118503
- NF-kB_n:A20_g: symbol P91; initial 0; UniProt P19838 NFKB1; UniProt Q00653 NFKB2; UniProt Q04206 RELA; UniProt Q01201 RELB; UniProt Q04864 REL; Ensembl ENSG00000118503
- A20_mRNA: symbol P92; initial 0; Ensembl ENST00000612899.5
- XIAP_mRNA: symbol P93; initial 0; Ensembl ENST00000371199.8
- XIAP: symbol P94; initial 0; UniProt P98170 XIAP
- cFLIPL_mRNA: symbol P95; initial 0; Ensembl ENSSSCT00065044848.1
- BCL-2_mRNA: symbol P96; initial 0; Ensembl ENST00000333681.5
- NF-kB_n2:BCL-2_g: symbol P97; initial 0; UniProt P19838 NFKB1; UniProt Q00653 NFKB2; UniProt Q04206 RELA; UniProt Q01201 RELB; UniProt Q04864 REL; Ensembl ENSG00000171791
- NF-kB_n2:cFLIP_g: symbol P98; initial 0; UniProt P19838 NFKB1; UniProt Q00653 NFKB2; UniProt Q04206 RELA; UniProt Q01201 RELB; UniProt Q04864 REL; Ensembl ENSG00000003402
- cFLIP_g: symbol P99; initial 0; Ensembl ENSG00000003402
- BCL-2_g: symbol P100; initial 0; Ensembl ENSG00000171791
- BCL-2: symbol P101; initial 0; UniProt P10415 BCL2
- CASP3: symbol P102; initial 0; UniProt P42574 CASP3
- XIAP:CASP3: symbol P103; initial 0; UniProt P98170 XIAP; UniProt P42574 CASP3
- tBid: symbol P104; initial 0; UniProt P55957 BID
- tBid_MOM: symbol P105; initial 0; UniProt P55957 BID
- tBid:BAX: symbol P106; initial 0; UniProt Q07812 BAX; UniProt P55957 BID
- tBid:BAX_2: symbol P107; initial 0; UniProt Q07812 BAX; UniProt P55957 BID
- BCL-2:BAX: symbol P108; initial 0; UniProt P10415 BCL2; UniProt Q07812 BAX
- BAX:BAX_pore: symbol P109; initial 0; UniProt Q07812 BAX
- SMAC: symbol P110; initial 0; UniProt Q9NR28 DIABLO
- SMAC:XIAP:Pc9: symbol P111; initial 0; UniProt P55211 CASP9; UniProt P98170 XIAP; UniProt Q9NR28 DIABLO
- Cyt_c: symbol P112; initial 0; UniProt P99999 CYCS
- XIAP:Pc9: symbol P113; initial 0; UniProt P98170 XIAP; UniProt P55211 CASP9
- CASP9_diss: symbol P114; initial 0; UniProt P55211 CASP9
- CASP9: symbol P115; initial 0; UniProt P55211 CASP9
- Apoptosome_diss: symbol P116; initial 0; UniProt O14727 APAF1; UniProt P99999 CYCS
- Apoptosome: symbol P117; initial 0; UniProt O14727 APAF1; UniProt P99999 CYCS

Reactions
1. Syn_TNFR1 (production): (nothing) => TNFR1
2. Syn_TNF (production): (nothing) => TNF
3. Syn_TRADD (production): (nothing) => TRADD
4. Syn_RIP1 (production): (nothing) => RIP1
5. Syn_TRAF2 (production): (nothing) => TRAF2
6. Syn_clap (production): (nothing) => clap
7. Syn_TAB (production): (nothing) => TAB
8. Syn_TAK1 (production): (nothing) => TAK1
9. Syn_NEMO (production): (nothing) => Nemo
10. Syn_IKK (production): (nothing) => IKK
11. Syn_LUBAC (production): (nothing) => LUBAC
12. Syn_CYLD (production): (nothing) => CYLD
13. Syn_NF-kB (production): (nothing) => NF-kB
14. Syn_FADD (production): (nothing) => FADD
15. Syn_Procasp8 (production): (nothing) => Procasp8
16. Syn_SCF (production): (nothing) => SCF
17. Syn_cFLIPs (production): (nothing) => cFLIPs
18. Syn_RIP3 (production): (nothing) => RIP3
19. Syn_MLKL (production): (nothing) => MLKL
20. Syn_Procasp3 (production): (nothing) => Procasp3
21. Syn_Bid (production): (nothing) => Bid
22. Syn_BAX (production): (nothing) => BAX
23. Syn_SMAC (production): (nothing) => SMAC_mito
24. Syn_Cyt_c (production): (nothing) => Cyt_c_mito
25. Syn_Apaf1 (production): (nothing) => Apaf1
26. Syn_Procasp9 (production): (nothing) => Procasp9
27. T1 (non-covalent binding): TNFR1 + TNF => TNFR1:TNF
   PMID 27424290, PMID 27623350
28. T2 (non-covalent binding): TRADD + TNFR1:TNF => T:T:TRADD
   PMID 27424290, PMID 27623350
29. T3 (non-covalent binding): RIP1 + T:T:TRADD => T:T:T:RIP
   PMID 27424290, PMID 27623350
30. T4 (non-covalent binding): TRAF2 + T:T:T:RIP => T:T:T:R:TRAF2
   PMID 27424290, PMID 27623350
31. T5 (non-covalent binding): clap + T:T:T:R:TRAF2 => T:T:T:R:T:cIAP
   PMID 27424290, PMID 27623350
32. T6: T:T:T:R:T:cIAP => T:T:T:R:T:c_K63ub
   PMID 27424290, PMID 27623350
33. T42: T:T:TRADD => T:T_diss + TRADD_c
   PMID 22542855
34. T48: T:T:T:RIP => T:T_diss + TRADD:RIP1
   PMID 22542855
35. diss2 (dissociation): T:T_diss => (nothing)
36. T49 (dissociation): TRADD:RIP1 => RIP_diss + TRADD_c
37. T43 (non-covalent binding): TRADD_c + FADD => T:FADD
   PMID 22542855
38. T44 (non-covalent binding): Procasp8 + T:FADD => CIIa
   PMID 22542855
39. deg1 (degradation): RIP_diss => (nothing)
40. T50 (dissociation): TRADD:RIP1 => RIP1_c + TRADD_diss
41. deg2 (degradation): TRADD_diss => (nothing)
42. T53 (non-covalent binding): RIP1_c + FADD => R:FADD
   PMID 22542855
43. T54: Procasp8 + R:FADD => CIIb
   PMID 22542855
44. T45: Procasp8 + CIIa => CIIa:Pc8_2
   PMID 22542855
45. T47 (non-covalent binding): CIIa + cFLIPL => CIIa:cFLIPL
   PMID 22675671, PMID 26694384
46. Clla_inhib (inhibition): CIIa:cFLIPL => CIIa_diss
   PMID 26670046
47. T46: CIIa:Pc8_2 => CIIa_diss + CASP8
   PMID 11073801
48. diss3 (dissociation): CIIa_diss => (nothing)
49. T59 (non-covalent binding): cFLIPL + CIIb => CIIb:cFLIPL
   PMID 21368763
50. T60 (cleavage): CIIb:cFLIPL + RIP3 => RIP1:RIP3_cl + Pc8:cFLIPL + CIIb_diss
   PMID 21368763
51. T62: CIIb:Pc8_2 => CIIb_diss + CASP8
   PMID 11073801
52. diss5 (dissociation): CIIb_diss => (nothing)
53. Pc8_inhib (inhibition): Pc8:cFLIPL => (nothing)
   PMID 22675671, PMID 26694384
54. RIP1:RIP3_inhib (inhibition): RIP1:RIP3_cl => (nothing)
   PMID 21368763, PMID 26694384
55. T51 (non-covalent binding): RIP1_c + RIP3 => RIP1:RIP3
   PMID 11734559
56. T56 (non-covalent binding): RIP3 + CIIb:cFLIPs => CIIb:cFs:RIP3
   PMID 21737330
57. T55 (non-covalent binding): cFLIPs + CIIb => CIIb:cFLIPs
   PMID 21737330
58. T57: CIIb:cFs:RIP3 + MLKL => CIIb_diss + MLKL_p
   PMID 21737330
59. T58 (transport): MLKL_p => MLKL_PM
   PMID 21737330
60. Necroptosis: MLKL_PM => (nothing)
   PMID 24703947, PMID 24316671
61. T52: RIP1:RIP3 + MLKL => R:R_diss + MLKL_p
   PMID 24012422, PMID 24452471
62. diss4 (dissociation): R:R_diss => (nothing)
63. T61: Procasp8 + CIIb => CIIb:Pc8_2
   PMID 11073801
64. T7 (non-covalent binding): TAB + T:T:T:R:T:c_K63ub => K63ub:TAB
   PMID 22605335
65. T8: K63ub:TAB => TAB_K63ub + T:T:T:R:T:c_K63ub
   PMID 22605335
66. T9 (non-covalent binding): TAK1 + TAB_K63ub => TAB:TAK_K63ub
   PMID 22605335
67. T13: T:T:T:R:T:c_K63ub + TAB:TAK_K63ub + NEMO:IKK_K63ub + NEMO:IKK_M1ub => CI
   PMID 24911653, PMID 26877205
68. T12 (non-covalent binding): IKK + NEMO_K63ub => NEMO:IKK_K63ub
   PMID 22605335
69. T11: K63ub:NEMO => NEMO_K63ub + T:T:T:R:T:c_K63ub
   PMID 22605335
70. T10 (non-covalent binding): Nemo + T:T:T:R:T:c_K63ub => K63ub:NEMO
   PMID 22605335
71. T14: LUBAC + T:T:T:R:T:c_K63ub => K63ub:LUBAC
   PMID 20005846, PMID 26877205
72. T18 (non-covalent binding): CYLD + K63ub:LUBAC => K63ub:L:CYLD
   PMID 26670046
73. T15 (non-covalent binding): Nemo + K63ub:LUBAC => K36ub:LUBAC:M1ub:NEMO
   PMID 22605335
74. T16: K36ub:LUBAC:M1ub:NEMO => NEMO_M1ub + T:T:T:R:T:c_K63ub
   PMID 22605335
75. T17 (non-covalent binding): IKK + NEMO_M1ub => NEMO:IKK_M1ub
   PMID 22605335
76. T22: CI + NF-kB:IkB => CI:N:I
   PMID 27623350
77. T37 (non-covalent binding): NF-kB + IkB => NF-kB:IkB
   PMID 8460169
78. T40 (transport): NF-kB:IkB_n => NF-kB:IkB
   PMID 8460169
79. T39 (non-covalent binding): IkB_n + NF-kB_n2 => NF-kB:IkB_n
   PMID 8460169
80. T38 (transport): IkB => IkB_n
   PMID 8460169
81. deg4 (degradation): NF-kB => (nothing)
82. T23: CI:N:I => NF-kB + CI + IkB_p
   PMID 8460169, PMID 27623350
83. T25 (transport): NF-kB => NF-kB_n
   PMID 27623350
84. Syn_IkB (production): IkB_mRNA => IkB
85. T26: NF-kB_n + IkB_g => NF-kB_n:IkB_g
   PMID 10602461, PMID 8460169
86. T27 (transcription): NF-kB_n:IkB_g => IkB_g + IkB_mRNA + NF-kB_n
   PMID 10602461, PMID 8460169
87. T19: K63ub:L:CYLD => LUBAC_K63ub:CYLD + K63ub:LUBAC
   PMID 26670046
88. T20: CI + LUBAC_K63ub:CYLD => CI:CYLD
   PMID 26670046, PMID 12917691
89. T21: CI:CYLD => TRADD:RIP1 + CI_diss
   PMID 26670046, PMID 12917691
90. diss1 (dissociation): CI_diss => (nothing)
91. T41: CI + A20 => CI:A20
   PMID 26670046
92. T24: SCF + IkB_p => IkB_K48ub
   PMID 20066092, PMID 27623350
93. deg7 (degradation): IkB_K48ub => (nothing)
94. T30: NF-kB_n => NF-kB_n2
   PMID 10602461
95. T28: NF-kB_n + A20_g => NF-kB_n:A20_g
   PMID 10602461
96. T29 (transcription): NF-kB_n:A20_g => A20_mRNA + NF-kB_n + A20_g
   PMID 10602461
97. Syn_A20 (production): A20_mRNA => A20
98. T31: NF-kB_n2 + XIAP_g => NF-kB_n2:XIAP_g
   PMID 10602461
99. T32 (transcription): NF-kB_n2:XIAP_g => NF-kB_n2 + XIAP_g + XIAP_mRNA
   PMID 10602461
100. Syn_XIAP (production): XIAP_mRNA => XIAP
101. T33: NF-kB_n2 + cFLIP_g => NF-kB_n2:cFLIP_g
   PMID 11463813
102. T34 (transcription): NF-kB_n2:cFLIP_g => NF-kB_n2 + cFLIP_g + cFLIPL_mRNA
   PMID 10602461
103. Syn_cFLIPL (production): cFLIPL_mRNA => cFLIPL
104. T35: NF-kB_n2 + BCL-2_g => NF-kB_n2:BCL-2_g
   PMID 10602461
105. T36 (transcription): NF-kB_n2:BCL-2_g => NF-kB_n2 + BCL-2_g + BCL-2_mRNA
   PMID 10602461
106. Syn_BCL-2 (production): BCL-2_mRNA => BCL-2
107. T63 (cleavage): Procasp3 + CASP8 => CASP3 + CASP8_diss
   PMID 11073801
108. Apoptosis: CASP3 => (nothing)
   PMID 11073801, PMID 18073771
109. T64 (non-covalent binding): XIAP + CASP3 => XIAP:CASP3
   PMID 20651737
110. CASP3_inhib (inhibition): XIAP:CASP3 => (nothing)
   PMID 20651737, PMID 18708583
111. T65 (cleavage): Bid + CASP8 => CASP8_diss + tBid
   PMID 18314333, PMID 21210296
112. deg3 (degradation): CASP8_diss => (nothing)
113. T66 (transport): tBid => tBid_MOM
   PMID 18314333, PMID 21210296
114. T67 (non-covalent binding): BAX + tBid_MOM => tBid:BAX
   PMID 18314333, PMID 21210296
115. T69: BAX + tBid:BAX => tBid:BAX_2
   PMID 18314333, PMID 21210296
116. T70: tBid:BAX_2 => BAX:BAX_pore
   PMID 18314333, PMID 21210296
117. T68 (inhibition): BCL-2 + tBid:BAX => BCL-2:BAX
   PMID 19070569, PMID 18314333, PMID 21210296
118. BAX_inhib (inhibition): BCL-2:BAX => (nothing)
   PMID 19070569, PMID 21210296
119. T71: SMAC_mito + Cyt_c_mito + BAX:BAX_pore => SMAC + Cyt_c
   PMID 11073801, PMID 21210296
120. deg5 (degradation): SMAC => (nothing)
121. T76 (non-covalent binding): SMAC + XIAP:Pc9 => SMAC:XIAP:Pc9
   PMID 10929712, PMID 21210296
122. Apo_XIAP_inhib (inhibition): SMAC:XIAP:Pc9 => (nothing)
   PMID 19590513, PMID 10929712
123. Pc9_inhib (inhibition): XIAP:Pc9 => (nothing)
   PMID 20651737
124. T75: XIAP + Apoptosome => XIAP:Pc9
   PMID 20651737
125. T72 (non-covalent binding): Procasp9 + Apaf1 + Cyt_c => Apoptosome
   PMID 22406265
126. deg6 (degradation): CASP9_diss => (nothing)
127. T74 (cleavage): Procasp3 + CASP9 => CASP9_diss + CASP3
   PMID 22406265
128. T73: Procasp9 + Apoptosome => CASP9 + Apoptosome_diss
   PMID 22406265
129. diss6 (dissociation): Apoptosome_diss => (nothing)
130. CI_diss (dissociation): CI:A20 => (nothing)
   PMID 26670046